Subunit: GSTT2B
Organism: Homo sapiens

Complexes listed under this subunit:
1. GSTT2B x2 [PDB; PDB:2ljr, PDB:1ljr, PDB:4mpg, PDB:3ljr]